Data on one enzyme class from the literature (BRENDA) (part 2 of 6)
Reaction: Carbamoyl phosphate + L-aspartate = phosphate + N-Carbamoyl-L-aspartate
KM in Escherichia coli: 7.9 mM for L-aspartate (complex of catalytic and regulatory subunits, C3R6) [Mort 1975]; 44.7 mM for L-aspartate (complex of catalytic subunits, C3) [Mort 1975]; sigmoidal saturation curve for aspartate [Jin 1999]; 2.3 mM for L-aspartate (C47A/A241C mutant enzyme) [West 2002]; study of enzyme kinetics under high pressure, in presence of low concentration of L-aspartate, pressure promotes the transition to R-state [Herve 2004]; 4 mM for L-aspartate (mutant K244N, pH 8.3, 25°C) [Alam 2004]; 8.4 mM for L-aspartate (mutant K244A, pH 8.3, 25°C) [Alam 2004]; 12.4 mM for L-aspartate (wild-type, pH 8.3, 25°C) [Alam 2004]; the allosteric enzyme shows homotropic cooperative interactions between the catalytic sites for the binding of aspartate, neuron scattering, protein dynamics, overview [Zanotti 2006]; 12 mM for L-aspartate [Cardia 2008]; 122 mM for L-asparagine [Cardia 2008]; 0.028 mM for Carbamoyl phosphate [Coudray 2009a]; the saturation curve is cooperative exhibiting a pH dependent Hill coefficient, cooperative kinetics, modeling with the enzyme being in a dynamic equilibrium between a low-activity, low-affinity T state and a high-activity, high-affinity R state [Lipscomb 2012]; aspartate transcarbamoylase is an allosteric enzyme, quaternary structural changes during the allosteric transition, and kinetics of the allosteric transition, overview [Kantrowitz 2012]; allosteric mechanism with metal ion involvement, overview [Cockrell 2012]; 9.6 mM for Carbamoyl phosphate (pH and temperature not specified in the publication) [Lei 2020a]; 13.84 mM for Carbamoyl phosphate (wild type enzyme, at pH 8.3 and 25°C) [Lei 2020b]; 19.22 mM for Carbamoyl phosphate (mutant enzyme Y197A, at pH 8.3 and 25°C) [Lei 2020b]; 32.98 mM for Carbamoyl phosphate (mutant enzyme Y197F, at pH 8.3 and 25°C) [Lei 2020b]; 38.76 mM for Carbamoyl phosphate (mutant enzyme H170A, at pH 8.3 and 25°C) [Lei 2020b]; 66.37 mM for Carbamoyl phosphate (mutant enzyme H170A/Y197A, at pH 8.3 and 25°C) [Lei 2020b]
kcat in Escherichia coli: 417 s-1 for L-aspartate [Sheperdson 1960]
Specific activity in Escherichia coli: 116.7 µmol/min/mg [Sheperdson 1960]; specific activity of the catalytic subunit alone is about 50% higher than that of the holoenzyme [Kantrowitz 1990]; 238.3 µmol/min/mg (recombinant enzyme, overexpressed in E. coli) [Nowlan 1985]
Function in Escherichia coli: metabolism (the binding of carbamoyl phosphate to the enzymes aspartate and ornithine transcarbamoylase reduces the rate of thermal decomposition of carbamoyl phosphate by a factor of >5000. Both of these transcarbamoylases use an ordered-binding mechanism in which carbamoyl phosphate binds first, allowing the formation of an enzyme-carbamoyl phosphate complex. The critical step in the thermal decomposition of carbamoyl phosphate in aqueous solution, in the absence of enzyme, involves the breaking of the C-O bond facilitated by intramolecular proton transfer from the amine to the phosphate. The binding of carbamoyl phosphate to the active sites of the enzymes significantly inhibits this process by restricting the accessible conformations of the bound ligand to those disfavoring the reactive geometry) [Wang 2008]; metabolism (ATCase regulates the pyrimidine nucleotide biosynthesis by feedback control and by the cooperative binding of the substrate L-aspartate) [Lipscomb 2012]; physiological function (ATCase catalyzes the committed step, the condensation of carbamoyl phosphate and aspartate to form carbamoyl aspartate and inorganic phosphate and regulates the pyrimidine nucleotide biosynthesis by feedback control and by the cooperative binding of the substrate L-aspartate, catalytic and regulatory mechanisms, overview. Each regulatory chain is also composed of two folding domains: the Zn domain, primarily involved in the binding of the zinc cofactor, and and the Al domain, primarily involved in the binding of allosteric effectors) [Lipscomb 2012]; importance of intradomain and intrachain interactions for the different comformational states, T and R states, active site and allosteric site structure, overview. Important for the stability of the T state are the Glu239c1 interaction with both Lys164c4 and Tyr165c4, the Asp236c1 interaction with Lys143r4, and the Ser238c1 interaction with Asn111r4. In the R state, Glu239c1 forms new interchain interactions with Lys164c1 and Tyr165c1, while Asn111r4 forms a new interaction with Glu109c4 [Kantrowitz 2012]; physiological function (the enzyme controls the rate of pyrimidine nucleotide biosynthesis by feedback inhibition, and helps to balance the pyrimidine and purine pools by competitive allosteric activation by ATP) [Kantrowitz 2012]; physiological function (mechanisms of allosteric regulation in aspartate transcarbamoylase, overview) [Peterson 2012]; metabolism (aspartate transcarbamoylase allosterically regulates pyrimidine nucleotide biosynthesis) [Cockrell 2012]
Function in Escherichia coli: physiological function (aspartate transcarbamoylase allosterically regulates pyrimidine nucleotide biosynthesis) [Cockrell 2012]; metabolism (ATCase is an allosteric enzyme that catalyzes the committed step of pyrimidine nucleotide biosynthesis) [Mendes 2010]; allosteric and kinetic structures, overview [Mendes 2010]; physiological function (allosteric transition of ATCase, R-state stabilization by disulfide linkages, overview. Wild-type ATCase displays homotropic cooperativity with respect to the second substrate Asp due a shift from the low-activity, low-affinity T state to the high-activity, high-affinity R state) [Mendes 2010]; allosteric transition between the T and R enzyme states [Guo 2012]; nucleotide binding site specificity conformational changes due to nucleotide binding, overview [Cockrell 2013]; physiological function (enzyme aspartate transcarbamoylase catalyzes the committed step in pyrimidine nucleotide biosynthesis and allosterically regulates the pathway in Escherichia coli) [Cockrell 2013]
Variants in Escherichia coli: D19A (loss of the synergistic inhibition of UTP in the presence of CTP) [Zhang 1991]; L151Q (strongly reduced stimulation by ATP, synergistic inhibition by UTP is decreased) [Xi 1994]; L151V (stimulation by ATP is reduced by 50%) [Xi 1994]; L32A (stimulation by ATP is reduced by 25%) [Xi 1994]; L76A (synergistic inhibition by UTP is decreased) [Xi 1994]; Q73E (stimulation by ATP is reduced by 80%) [Xi 1994]; V106A (synergistic inhibition by UTP is decreased) [Xi 1994]; V106W (strongly reduced stimulation by ATP) [Xi 1994]; V106W/Y77F (strongly reduced stimulation by ATP) [Xi 1994]; Y77F (synergistic inhibition by UTP is decreased) [Xi 1994]; E50A (mutant enzyme shows a low activity, low affinity state, only 2fold activation with N-(phosphonoacetyl)-L-aspartate, kinetic mechanism is changed) [Lee 1995]; Y165F (mutant enzyme shows greatly reduced affinity for aspartate and activity) [Yuan 1996]; Y240F (mutant enzyme shows higher affinity for aspartate and increased activity) [Yuan 1996]; P268A (40fold reduction in activity, concentration of N-(phosphonoacetyl)-L-aspartate for maximal activation is increased 233fold as compared to the wild-type, less activation by ATP, stronger inhibition by CTP) [Jin 1999]; D162A (7700fold reduction in specific activity, 2fold decrease in affinity for aspartate, loss of homotropic cooperativity and decreased activation by ATP) [Fetler 2002]; A241C (reduced affinity for aspartate, hyperbolic aspartate saturation curve) [West 2002]; C47A (Hill coefficient 1.3 as compared to 2.4 for wild-type) [West 2002]; C47A/A241C (non-reducing conditions, reduced affinity for aspartate, hyperbolic aspartate saturation curve) [West 2002]; K244A (dramatic reduction in homotropic cooperativity and the ability of heterotropic effectors to modulate activity) [Alam 2004]; K244N (dramatic reduction in homotropic cooperativity and the ability of heterotropic effectors to modulate activity) [Alam 2004]; E50A (shift of equilibrium toward unliganded T-state, crystallization analysis) [Stieglitz 2004]; Q137A no induction of induced fit by substrates, enzyme is lockd in the low-activity, low affinity T-state [Stieglitz 2005]; D236A (the small-angle x-ray scattering pattern of unliganded D236A ATCase differs from the scattering pattern of the wild-type enzyme) [Fetler 2007]; Q137A (the concentration of carbamoyl phosphate required to attain one half of the maximal activity increases by 210fold, the corresponding value for aspartate increases by 76fold, extremely reduced affinity for carbamoyl phosphate and near abolition of aspartate binding compared to the wild-type enzyme) [Lipscomb 2012]
Variants in Escherichia coli: D236A (mutation in the catalytic subunit, the mutation substantially destabilize the T state of the enzyme) [Kantrowitz 2012]; E239Q (mutation in the catalytic subunit, the mutation substantially destabilize the T state of the enzyme) [Kantrowitz 2012]; K143A (mutation in the regulatory subunit, the mutation substantially destabilize the T state of the enzyme) [Kantrowitz 2012]; N111A (mutation in the regulatory subunit, the mutation substantially destabilize the T state of the enzyme) [Kantrowitz 2012]; H20A (the mutation results in the complete loss of synergistic inhibition by UTP) [Peterson 2012]; K56A (the mutation results in the complete loss of synergistic inhibition by UTP) [Peterson 2012]; D19A (a regulatory mutant, which does not exhibit UTP synergistic inhibition) [Cockrell 2012]; H20A (a regulatory mutant, which does not exhibit UTP synergistic inhibition) [Cockrell 2012]; K56A (a regulatory mutant, which does not exhibit UTP synergistic inhibition) [Cockrell 2012]; K60A (a regulatory mutant, which does not exhibit UTP synergistic inhibition) [Cockrell 2012]; K6A (a regulatory mutant, which does not exhibit UTP synergistic inhibition) [Cockrell 2012]; L7A (a regulatory mutant, which does not exhibit UTP synergistic inhibition) [Cockrell 2012]; C47A/A241C (the mutant holoenzyme with disulfides intact displays a hyperbolic Asp saturation curve confirming the loss of homotropic cooperativity, phosphate binding structure of the mutant, overview) [Mendes 2010]; D236A (site-directed mutagenesis, the wild-type enzyme shows o change in structure by SAXS through the temperature range of 4°C to 55°C, whereas the D236A ATCase exhibits a large shift toward the T state between 4°C and 30°C, with a minor shift back toward the R state between 30°C and 45°C) [Guo 2012]; K164E/E239K (site-directed mutagenesis, a mutant aspartate transcarbamoylase exists in an intermediate quaternary structure between the canonical T and R structures, crystal structure and quaternary conformation analysis, detailed overview. pH-Dependent structural alteration consistent with either a pH-induced conformational change or a pH-induced alteration in the T to R equilibrium) [Guo 2012]; G128A (the mutation completely abolishes enzyme activity) [Lei 2020a]; G128A/G130A (the mutation completely abolishes enzyme activity) [Lei 2020a]; G166A (the mutant retains some activity) [Lei 2020a]; G166P (the mutant loses almost all activity) [Lei 2020a]; R167A (the mutation completely abolishes enzyme activity) [Lei 2020a]
Variants in Escherichia coli: H107A (the mutant shows reduced activity compared to the wild type enzyme) [Lei 2020b]; H107A/Y197A (the mutant shows reduced activity compared to the wild type enzyme) [Lei 2020b]; R167A (inactive) [Lei 2020b]; Y197A (the mutant shows reduced activity compared to the wild type enzyme) [Lei 2020b]; Y197F (the mutant shows reduced activity compared to the wild type enzyme) [Lei 2020b]; R105A (catalytic trimer mutant) [Endrizzi 2017]
Subunits in Escherichia coli: 2 distinct kinds of separable subunits, a catalytically active C subunit of 33000 Da and a regulatory R subunit of 17000 Da, native structure: (C3)2(R2)3 i.e. a dimer of C subunits and a trimer of R subunits [Jacobson 1973]; model for homotrophic cooperativity [Kantrowitz 1990]; characterization of a complex between catalytical and regulatory subunit [Mort 1975]; crosslinking of subunits with tartryl diazide [Enns 1987]; dodecamer (6 * 33000 + 6 * 17000, 2C3/3R2 holoenzyme) [Baker 1995]; holoenzyme is a dodecamer composed of 2 catalytic trimers and 3 regulatory dimers, the catalytic chain is composed of 2 structural domains, the aspartate domain and the carbamoylphosphate domain which are involved in the binding of aspartate and carbamoylphosphate respectively, the regulatory chain is also composed of 2 domains, the allosteric and the zinc domains, which are involved in the binding of allosteric effectors and zinc [Jin 1999]; quarternary structure and substrate binding-mediated conformational changes analyzed by inelastic neuron scattering using bisubstrate analogue N-(phosphonacetyl)-L-aspartate binding, protein dynamics, overview [Zanotti 2006]; heterooligomer (x * 96000 + x * 30000) [Lipscomb 2012]; the larger subunit retains catalytic activity while the smaller subunit exhibits no activity but it contains the nucleotide binding regulatory sites, and three-dimensional and quaternary structure of ATCase, and secondary structure of a regulatory chain and a catalytic chain of ATCase, detailed overview [Lipscomb 2012]; dodecamer (quaternary structural changes during the allosteric transition, overview) [Kantrowitz 2012]; dodecamer (the Escherichia coli ATCase holoenzyme is a dodecamer composed of six regulatory chains and six catalytic chains arranged into three regulatory dimers and two catalytic trimers) [Cockrell 2013]; dodecamer (composed of two catalytic trimers and three regulatory dimers) [Lei 2020b]
Molecular weight in Escherichia coli: 220000 Da (analytical ultracentrifugation) [Sheperdson 1960]; 310000 Da (sedimentation equilibrium) [Jacobson 1973]; 17000 Da (6 * 33000 + 6 * 17000, 2C3/3R2 holoenzyme) [Baker 1995]; 33000 Da (6 * 33000 + 6 * 17000, 2C3/3R2 holoenzyme) [Baker 1995]; 30000 Da (x * 96000 + x * 30000) [Lipscomb 2012]; 96000 Da (x * 96000 + x * 30000) [Lipscomb 2012]; 310000 Da [Lipscomb 2012]
pH optimum in Escherichia coli: 8.5 (maxima at pH 8.5 and pH 10.2) [Jacobson 1973]; 10.2 (maxima at pH 8.5 and pH 10.2) [Jacobson 1973]; 10 [Mort 1975]; 7 (presence of low concentration of L-aspartate) [Herve 2004]; 8.2 (presence of high concentration of L-aspartate) [Herve 2004]; 8.3 [Stieglitz 2008]; 7 (assay at) [Cockrell 2012]; 7.5 (assay at) [Guo 2012, Cockrell 2013]
Temperature optimum in Escherichia coli: 37 °C (assay at) [Neelon 2005, Guo 2012]; 25 °C (assay at) [Cockrell 2012, Cockrell 2013]
Temperature range in Escherichia coli: the wild-type enzyme shows o change in structure by SAXS through the temperature range of 4°C to 55°C, whereas the D236A ATCase exhibits a large shift toward the T state between 4°C and 30°C, with a minor shift back toward the R state between 30°C and 45°C [Guo 2012]
Thermal stability in Escherichia coli: 75 °C (catalytic subunit looses 50% activity after 1 min) [Hack 2000]; 55-65 °C (4 min, loss of 70% of secondary structure in absence of solutes, Tm is highly enhanced in presence of KCl, NaCl, or alpha and beta isomers of K+-glutamate, NaCl, KCl, glycine, and betaine are not thermoprotective, but trehalose, sucrose, and K+-glutamate are, K+-glutamate raises Tm and maintains enzyme activity, overview) [Neelon 2005]; 62 °C (melting temperature, catalytic subunit) [Wang 2008]; 65 °C (melting temperature, catalytic subunit, presence of carbamoyl phosphate) [Wang 2008]; 65 °C (melting temperature, holoenzyme) [Wang 2008]; 67 °C (melting temperature, holoenzyme, presence of carbamoyl phosphate) [Wang 2008]
Stability in Escherichia coli: thermal denaturation [Allewell 1989]; chemical stabilization of conformational states of enzyme [Enns 1987]
Storage in Escherichia coli: 4°C, mercaptoethanol-imidazole buffer, several months [Sheperdson 1960]
Crystal structure in Escherichia coli: approx. 30% ammonium sulfate, crystals appear after about 2 weeks at 4°C [Sheperdson 1960]; X-ray structure at 5.5 A resolution [Jacobson 1973]; X-ray structure of the holoenzyme in the presence of the substrate analog N-phosphonoacetyl-L-aspartate, carbamoylphosphate and succinate [Kantrowitz 1990]; cocrystallization of catalytic subunit with N-(phosphonoacetyl)-L-aspartate by vapor diffusion, crystals grow from 0.005 ml of 100 mM Tris-HCl, pH 6.8, 20 mM calcium acetate, 5.8% polyethylene glycol 8000 and 0.005 ml of catalytic subunit in 10 mM Tris-HCl, pH 7.5, 1 mM 2-mercaptoethanol and 2 mM N-(phosphonoacetyl)-L-aspartate [Endrizzi 2000]; bound to N-phosphonacetyl-L-aspartate, citrate or phosphate, crystalline R-state P212121 [Huang 2004]; mutant K244N, loss of numerous local T-state stabilizing interactions [Alam 2004]; mutant E50A, in presence of phosphonoacetamide and malonate to trap the enzyme in T-like and R-like structures [Stieglitz 2004]; microdialysis method, structure of D236A ATCase in the presence of phosphonoactamide and Asp [Wang 2007]; hanging drop vapor diffusion, X-ray structure of unliganded ATCase at pH 8.5 [Stieglitz 2008]; X-ray crystal structure of the N-phosphonacetyl-L-asparagine complexed with ATCase. Analysis of the crystal structure of the enzyme in the presence of N-phosphonacetyl-L-asparagine reveals that the binding of N-phosphonacetyl-L-asparagine is similar to that of the R-state complex of ATCase with N-phosphonaceyl-L-aspartate, another potent inhibitor of the enzyme [Cardia 2008]; use of Methyl-TROSY spectra for assignment for approximately 60% of the observed methyl groups in TROSY maps of ATCase by the divide and conquer method. The combination of all approaches leads to assignments for 86% of the methyl groups, providing a large number of probes of structure and dynamics. The derived assignments are used to interpret chemical shift changes of ATCase upon titration with the nucleotide ATP. Large shift changes in the N-terminal tails of the regulatory chain provide the first evidence for structural perturbations in a region playing a critical role on the effect of nucleotide binding on distal catalytic sites of the allosteric enzyme [Velyvis 2009a]; series of X-ray crystal structures of the enzyme in the presence and absence of substrates, products, and analogues, structure analysis, detailed overview. The structure of the enzyme in the presence of citrate, an analogue of N-carbamoyl-L-aspartate plus the product phosphatewas determined after displacement of N-phosphonacetyl-L-aspartate from R-state crystals [Lipscomb 2012]
Crystal structure in Escherichia coli: X-ray structures of wild-type Escherichia coli aspartate transcarbamoylase holoenzyme and catalytic subunit crystallized with different ligands, overview [Kantrowitz 2012]; purified recombinant ATCase in complex with UTP, CTP, or dCTP, dialysis of 20 mg/ml protein against 40 mM sodium citrate, 1 mM 2-mercaptoethanol, 0.2 mM EDTA, and 1.0 mM CTP, pH 5.7, at 20°C, 1 week, transfer of dialysis buttons to 2 mL of crystallization buffer with 5 mM UTP and 5 mM MgCl2 and equilibration for 12 h, and to crystallization buffer containing 5 mM UTP and 5 mM MgCl2 for 12 h, respectively, cryoprotection in 20% 2-methyl-2,4-pentanediol in UTP-Mg2+ crystallization buffer, X-ray diffraction structure determination and analysis at 1.9-2.1 A resolution [Cockrell 2012]; ATCase locked in the R quaternary structure by specific introduction of disulfide bonds bound to the final product molecule phosphate, 10 mg/ml protein solution is dialyzed against a solution of 100 mM potassium dihydrogen phosphate and 3 mM sodium azide, pH 5.9, 1 week, X-ray diffraction structure determination and analysis at 2.85 A resolution, molecular replacement [Mendes 2010]; purified recombinant mutant enzyme K164E/E239K, mixing of 10 mg/ml enzyme in 50 mM Tris-acetate, pH 8.3, with 0.002 ml of crystallization buffer containing 16% w/v PEG 4000, 0.04 M Na2MoO4-2H2O, 0.04 M N-cyclohexyl-3-aminopropanesulfonic acid, and 30 mM Tris-acetate, pH 8.75, and equilibration over a reservoir of crystallization buffer of 1.0 ml, 20°C, 2 weeks, X-ray diffraction structure determination and analysis [Guo 2012]; purified recombinant enzyme, 20 mg/ml protein is mixed with 40 mM sodium citrate, 1 mM 2-mercaptoethanol, 0.2 mM EDTA, and 1.0 mM CTP, pH 5.7, at 20 °C, 1 week, X-ray diffraction structure determination and analysis at 2.1 A resolution [Cockrell 2013]; hanging drop vapor diffusion method, using 0.2 m NH4Ac, 0.1 m Tris pH 8.5, 20% (w/v) PEG3350, and 10% glycerol for all enzyme mutants, and 0.1 m HEPES pH 7.0, 30% (w/v) Jeffamine M-600 pH 7.0, and 10% (v/v) glycerol for all enzyme holo mutants [Lei 2020a]; hanging drop vapor diffusion method, using 0.1 M MES, pH 6.0, 10% (v/v) glycerol, and 10% (w/v) PEG 8000 [Lei 2020b]
Cloning in Escherichia coli: overexpression in Escherichia coli [England 1992]; crystallized by the microdialysis method. The structures are determined by X-ray crystallography at 2.15 resolution for His20Ar (histidine 20 of the regulatory (r) chain mutated to alanine) and and 2.75 A resolution for Asp19Ar (asparagine 19 of the regulatory (r) chain mutated to alanine) [Stec 2007]; overexpression in Escherichia coli strain EK1104 transformed with plasmid pEK15212 containing the Escherichia coli pyrBI gene [Cockrell 2012]; expression of wild-type and mutant enzymes in Escherichia coli strain EK1104 containing the plasmid pEK695 [Guo 2012]; gene pyrB, recombinant enzyme overexpression in Escherichia coli strain EK1104 [Cockrell 2013]; expressed in Escherichia coli BL21(DE3) cells [Lei 2020a, Lei 2020b]
Purification in Escherichia coli: heat, ammonium sulfate, DEAE-cellulose [Sheperdson 1960]; rapid procedure [Nowlan 1985]; recombinant His6-tagged enzyme [Endrizzi 2000]; recombinant enzyme from Escherichia coli strain EK114 by anion exchange chromatography, ammonium sulfate fractionation, and hydrophobic interaction chromatography [Cockrell 2012]; recombinant wild-type and mutant enzymes from Escherichia coli strain EK1104 by isoelectric precipitation, anion exchange, and hydrophobic interaction chromatography, and gel filtration [Guo 2012]; recombinant enzyme from Escherichia coli strain EK1104 by ion exchange and hydrophobic interaction chromatography [Cockrell 2013]; Ni-NTA column chromatography and Superdex 200 gel filtration [Lei 2020a]; Ni-NTA resin column chromatography and Superdex 200 gel filtration [Lei 2020b]

Enzyme: EC 2.1.3.2: aspartate carbamoyltransferase.
Names used in Escherichia coli: aspartate transcarbamoylase [Neelon 2005, Stec 2007, Rabinowitz 2008, Wang 2007, Fetler 2007, Stieglitz 2008, Cardia 2008, Lipscomb 2012, Kantrowitz 2012, Peterson 2012, Cockrell 2012, Mendes 2010, Guo 2012, Cockrell 2013, Lei 2020a, Lei 2020b, Endrizzi 2017]; ATCase [Neelon 2005, Zanotti 2006, Rabinowitz 2008, Wang 2007, Stieglitz 2008, Cardia 2008, Lipscomb 2012, Kantrowitz 2012, Cockrell 2012, Mendes 2010, Cockrell 2013, Lei 2020a, Lei 2020b, Balbaa 2016, Endrizzi 2017]; aspartate transcarbamylase [Zanotti 2006, Balbaa 2016]; aspartate carbamoyltransferase [Cockrell 2013]

References:
[Sheperdson 1960] Sheperdson, M.; Pardee, A.B. Production and crystallization of aspartate transcarbamylase (1960), J. Biol. Chem., 235, 3233-3237.
[Jacobson 1973] Jacobson, G.R.; Stark, G.R. Aspartate transcarbamylases (1973), The Enzymes, 3rd Ed. (Boyer, P. D. , ed. ), 9, 225-308.
[Allewell 1989] Allewell, N.M. Escherichia coli aspartate transcarbamoylase: structure, energetics, and catalytic and regulatory mechanisms (1989), Annu. Rev. Biophys. Biophys. Chem., 18, 71-92.
[Kantrowitz 1990] Kantrowitz, E.R.; Lipscomb, W.N. Escherichia coli aspartate transcarbamoylase: the molecular basis for a concerted allosteric transition (1990), Trends Biochem. Sci., 15, 53-59.
[England 1992] England, P.; Herve, G. Synergistic inhibition of Escherichia coli aspartate transcarbamylase by CTP and UTP: binding studies using continuous-flow dialysis (1992), Biochemistry, 31, 9725-9732.
[Mort 1975] Mort, J.S.; Chan, W.W.C. Subunit interactions in aspartate transcarbamylase. Characterization of a complex between the catalytic and the regulatory subunits (1975), J. Biol. Chem., 250, 653-660.
[Zhang 1991] Zhang, Y.; Kantrowitz, E.R. The synergistic inhibition of Escherichia coli aspartate carbamoyltransferase by UTP in the presence of CTP is due to the binding of UTP to the low affinity CTP sites (1991), J. Biol. Chem., 266, 22154-22158.
[Nowlan 1985] Nowlan, S.C.; Kantrowitz, E.R. Superproduction and rapid purification of Escherichia coli aspartate transcarbamylase and its catalytic subunit under extreme derepression of the pyrimidine pathway (1985), J. Biol. Chem., 260, 14712-14716.
[Enns 1987] Enns, C.A.; Chan, W.W.C. Chemical stabilization of conformational states of aspartate transcarbamoylase (1987), Methods Enzymol., 135, 569-577.
[Xi 1994] Xi, X.G.; De Staercke, C.; Van Vliet, F.; Triniolles, F.; Jacobs, A.; Stas, P.P.; Ladjimi, M.M.; Simon, V.; Cunin, R.; Herve, G. The activation of Escherichia coli aspartate transcarbamylase by ATP. Specific involvement of helix H2' at the hydrophobic interface between the two domains of the regulatory chains (1994), J. Mol. Biol., 242, 139-149.
[Lee 1995] Lee, B.H.; Ley, B.W.; Kantrowitz, E.R.; O'Leary, M.H.; Wedler, F.C. Domain closure in the catalytic chains of Escherichia coli aspartate transcarbamoylase influences the kinetic mechanism (1995), J. Biol. Chem., 270, 15620-15627.
[Baker 1995] Baker, D.P.; Aucoin, J.M.; Williams, M.K.; DeMello, L.A.; Kantrowitz, E.R. Overexpression and purification of the trimeric aspartate transcarbamoylase from Bacillus subtilis (1995), Protein Expr. Purif., 6, 679-684.
[Yuan 1996] Yuan, X.; LiCata, V.J.; Allewell, N.M. Effects of assembly and mutations outside the active site on the functional pH dependence of Escherichia coli aspartate transcarbamylase (1996), J. Biol. Chem., 271, 1285-1294.
[Jin 1999] Jin, L.; Stec, B.; Lipscomb, W.N.; Kantrowitz, E.R. Insights into the mechanisms of catalysis and heterotropic regulation of Escherichia coli aspartate transcarbamoylase based upon a structure of the enzyme complexed with the bisubstrate analogue N-phosphonacetyl-L-aspartate at 2.1.ANG (1999), Proteins Struct. Funct. Genet., 37, 729-742.
[Hack 2000] Hack, E.S.; Vorobyova, T.; Sakash, J.B.; West, J.M.; Macol, C.P.; Herve, G.; Williams, M.K.; Kantrowitz, E.R. Characterization of the aspartate transcarbamoylase from Methanococcus jannaschii (2000), J. Biol. Chem., 275, 15820-15827.
[Endrizzi 2000] Endrizzi, J.A.; Beernink, P.T.; Alber, T.; Schachman, H.K. Binding of bisubstrate analog promotes large structural changes in the unregulated catalytic trimer of aspartate transcarbamoylase: implications for allosteric regulation (2000), Proc. Natl. Acad. Sci. USA, 97, 5077-5082.
[Fetler 2002] Fetler, L.; Tauc, P.; Baker, D.P.; Macol, C.P.; Kantrowitz, E.R.; Vachette, P. Replacement of Asp-162 by Ala prevents the cooperative transition by the substrates while enhancing the effect of the allosteric activator ATP on E. coli aspartate transcarbamoylase (2002), Protein Sci., 11, 1074-1081.
[West 2002] West, J.M.; Tsuruta, H.; Kantrowitz, E.R. Stabilization of the R allosteric structure of Escherichia coli aspartate transcarbamoylase by disulfide bond formation (2002), J. Biol. Chem., 277, 47300-47304.
[Huang 2004] Huang, J.; Lipscomb, W.N. Aspartate transcarbamylase (ATCase) of Escherichia coli: a new crystalline R-state bound to PALA, or to product analogues citrate and phosphate (2004), Biochemistry, 43, 6415-6421.
[Neelon 2005] Neelon, K.; Schreier, H.J.; Meekins, H.; Robinson, P.M.; Roberts, M.F. Compatible solute effects on thermostability of glutamine synthetase and aspartate transcarbamoylase from Methanococcus jannaschii (2005), Biochim. Biophys. Acta, 1753, 164-173.
[Herve 2004] Herve, G.; Schmitt, B.; Serre, V. Cooperativity and high pressure: stabilization of the R conformation of the allosteric aspartate transcarbamylase under the influence of pressure (2004), Cell. Mol. Biol., 50, 347-352.
[Alam 2004] Alam, N.; Stieglitz, K.A.; Caban, M.D.; Gourinath, S.; Tsuruta, H.; Kantrowitz, E.R. 240s loop interactions stabilize the T state of Escherichia coli aspartate transcarbamoylase (2004), J. Biol. Chem., 279, 23302-23310.
[Stieglitz 2004] Stieglitz, K.; Stec, B.; Baker, D.P.; Kantrowitz, E.R. Monitoring the transition from the T to the R state in E.coli aspartate transcarbamoylase by X-ray crystallography: crystal structures of the E50A mutant enzyme in four distinct allosteric states (2004), J. Mol. Biol., 341, 853-868.
[Stieglitz 2005] Stieglitz, K.A.; Pastra-Landis, S.C.; Xia, J.; Tsuruta, H.; Kantrowitz, E.R. A single amino acid substitution in the active site of Escherichia coli aspartate transcarbamoylase prevents the allosteric transition (2005), J. Mol. Biol., 349, 413-423.
[Zanotti 2006] Zanotti, J.; Herve, G.; Bellissent-Funel, M. Picosecond dynamics of T and R forms of aspartate transcarbamylase: A neutron scattering study (2006), Biochim. Biophys. Acta, 1764, 1527-1535.
[Stec 2007] Stec, B.; Williams, M.K.; Stieglitz, K.A.; Kantrowitz, E.R. Comparison of two T-state structures of regulatory-chain mutants of Escherichia coli aspartate transcarbamoylase suggests that His20 and Asp19 modulate the response to heterotropic effectors (2007), Acta Crystallogr. Sect. D, 63, 1243-1253.
[Rabinowitz 2008] Rabinowitz, J.D.; Hsiao, J.J.; Gryncel, K.R.; Kantrowitz, E.R.; Feng, X.J.; Li, G.; Rabitz, H. Dissecting enzyme regulation by multiple allosteric effectors: nucleotide regulation of aspartate transcarbamoylase (2008), Biochemistry, 47, 5881-5888.
[Wang 2007] Wang, J.; Eldo, J.; Kantrowitz, E.R. Structural model of the R state of Escherichia coli aspartate transcarbamoylase with substrates bound (2007), J. Mol. Biol., 371, 1261-1273.
[Fetler 2007] Fetler, L.; Kantrowitz, E.R.; Vachette, P. Direct observation in solution of a preexisting structural equilibrium for a mutant of the allosteric aspartate transcarbamoylase (2007), Proc. Natl. Acad. Sci. USA, 104, 495-500.
[Stieglitz 2008] Stieglitz, K.A.; Xia, J.; Kantrowitz, E.R. The first high pH structure of Escherichia coli aspartate transcarbamoylase (2008), Proteins, 74, 318-327.
[Cardia 2008] Cardia, J.P.; Eldo, J.; Xia, J.; ODay, E.M.; Tsuruta, H.; Gryncel, K.R.; Kantrowitz, E.R. Use of L-asparagine and N-phosphonacetyl-L-asparagine to investigate the linkage of catalysis and homotropic cooperativity in E. coli aspartate transcarbamoylase (2008), Proteins Struct. Funct. Bioinform., 71, 1088-1096.
[Coudray 2009a] Coudray, L.; Kantrowitz, E.R.; Montchamp, J.L. Submicromolar phosphinic inhibitors of Escherichia coli aspartate transcarbamoylase (2009), Bioorg. Med. Chem. Lett., 19, 900-902.
[Velyvis 2009a] Velyvis, A.; Schachman, H.K.; Kay, L.E. Assignment of Ile, Leu, and Val methyl correlations in supra-molecular systems: an application to aspartate transcarbamoylase (2009), J. Am. Chem. Soc., 131, 16534-16543.
[Wang 2008] Wang, Q.; Xia, J.; Guallar, V.; Krilov, G.; Kantrowitz, E.R. Mechanism of thermal decomposition of carbamoyl phosphate and its stabilization by aspartate and ornithine transcarbamoylases (2008), Proc. Natl. Acad. Sci. USA, 105, 16918-16923.
[Lipscomb 2012] Lipscomb, W.N.; Kantrowitz, E.R. Structure and mechanisms of Escherichia coli aspartate transcarbamoylase (2012), Acc. Chem. Res., 45, 444-453.
[Kantrowitz 2012] Kantrowitz, E.R. Allostery and cooperativity in Escherichia coli aspartate transcarbamoylase (2012), Arch. Biochem. Biophys., 519, 81-90.
[Peterson 2012] Peterson, A.W.; Cockrell, G.M.; Kantrowitz, E.R. A second allosteric site in Escherichia coli aspartate transcarbamoylase (2012), Biochemistry, 51, 4776-4778.
[Cockrell 2012] Cockrell, G.M.; Kantrowitz, E.R. Metal ion involvement in the allosteric mechanism of Escherichia coli aspartate transcarbamoylase (2012), Biochemistry, 51, 7128-7137.
[Mendes 2010] Mendes, K.R.; Kantrowitz, E.R. The pathway of product release from the R state of aspartate transcarbamoylase (2010), J. Mol. Biol., 401, 940-948.
[Guo 2012] Guo, W.; West, J.M.; Dutton, A.S.; Tsuruta, H.; Kantrowitz, E.R. Trapping and structure determination of an intermediate in the allosteric transition of aspartate transcarbamoylase (2012), Proc. Natl. Acad. Sci. USA, 109, 7741-7746.
[Cockrell 2013] Cockrell, G.M.; Zheng, Y.; Guo, W.; Peterson, A.W.; Truong, J.K.; Kantrowitz, E.R. New paradigm for allosteric regulation of Escherichia coli aspartate transcarbamoylase (2013), Biochemistry, 52, 8036-8047.
[Lei 2020a] Lei, Z.; Wang, B.; Lu, Z.; Wang, N.; Tan, H.; Zheng, J.; Jia, Z. New regulatory mechanism-based inhibitors of aspartate transcarbamoylase for potential anticancer drug development (2020), FEBS J., 287, 3579-3599 .
[Lei 2020b] Lei, Z.; Wang, N.; Tan, H.; Zheng, J.; Jia, Z. Conformational plasticity of the active site entrance in E. coli aspartate transcarbamoylase and its implication in feedback regulation (2020), Int. J. Mol. Sci., 21, 320 .
[Balbaa 2016] Balbaa, M.; Hammoud, R.; Yusef, H. Comparative study of the inhibition of E. coli and murine aspartate transcarbamylase by phenobarbital analogues (2016), Lett. Drug Des. Discov., 13, 276-281 .
[Endrizzi 2017] Endrizzi, J.A.; Beernink, P.T. Charge neutralization in the active site of the catalytic trimer of aspartate transcarbamoylase promotes diverse structural changes (2017), Protein Sci., 26, 2221-2228 .